A drug

Properties
  Formula: C16H11F4N3O2S
  Exact mass: 385.0508
  Mol weight: 385.34

Efficacy
  Analgesic, Anti-inflammatory, COX-2 inhibitor

Targets
  PTGS2 (COX2)

Pathways of the targets
  Arachidonic acid metabolism (hsa00590)

Class
  Anti-inflammatory
  DG01504  Nonsteroidal anti-inflammatory drug (NSAID)
  DG01922  Selective COX2 inhibitor
  DG01907  Anti-inflammatory drug, coxibs

The drug described above: Mavacoxib (USAN)
KEGG drug D04863

Classification
  Drug groups > Anti-inflammatory > DG01504  Nonsteroidal anti-inflammatory drug (NSAID) > DG01922  Selective COX2 inhibitor > DG01907  Anti-inflammatory drug, coxibs
  Target-based classification of drugs > Enzymes > Oxidoreductases (EC1) > Prostaglandin synthase > PTGS2 (COX2)

Comment
  Coxibs
  Treatment of pain, inflammation, and fever

Cross-references
  CAS: 170569-88-7
  PubChem: 47206637
  ChEBI: 76207
  LigandBox: D04863
